# SARS-CoV-2 NSP15 complex
Organism: Severe acute respiratory syndrome coronavirus 2
Complex Portal accession: CPX-5689
Also called: NendoU complex
Assembly: Homohexamer

The SARS-CoV-2 coronavirus uridylate-specific endoribonuclease complex which cleaves RNA of uridylates through the formation of a 2′-3′ cyclic phosphodiester and 5'-hydroxyl termini, acting on both, single-and double stranded RNA.

Properties: Forms 2 stacked rings, made up of a dimer of trimers. RNA appears to bind to the outside of the hexamer and interact with both trimers

Gene Ontology: endoribonuclease complex (GO:1902555); single-stranded RNA binding (GO:0003727); endoribonuclease activity (GO:0004521); viral RNA genome replication (GO:0039694); double-stranded RNA binding (GO:0003725)

Components:
- rep processed chain (Replicase polyprotein 1ab, UniProt P0DTD1-PRO_0000449632), 6 copies

Disease: Severe acute respiratory syndrome (SARS) [EFO:0000694]: A viral respiratory infection caused by the SARS coronavirus. It is transmitted through close person-to-person contact. It is manifested with high fever, headache, dry cough and myalgias. It may progress to pneumonia and cause death.
EC: 3.1
Reactome: R-COV-9694570
PDB structures: 6vww, 6w01, 7me0, 6xdh, 6wlc, 6x1b, 6wxc, 6x4i, 7k1o, 7k9p, 7k1l, 7k0r, 7keg, 7keh, 7kf4, 5saf, 5sa5, 5sa4, 5sac, 5sah, 5sae, 5saa, 5sa7, 5sai, 5sa8, 5sa6, 5sag, 7n06, 7n33, 7n7u, 7rb0, 7rb2, 5sad, 5sab
EMDB maps: EMD-23786, EMD-22610, EMD-24101, EMD-24137, EMD-24391, EMD-24392
Evidence: physical interaction evidence used in manual assertion (ECO:0000353); intact:EBI-25504928
References: PMID 32015508, PMID 31987001, PMID 32304108